FTHL18P (Homo sapiens): relations recorded in Comparative Toxicogenomics Database

FTHL18P is affected by bisphenol A [PMID 29275510].